# High-throughput cluster 278
Organism: Saccharomyces cerevisiae S288C
Source: YHTP2008, clusters from affinity purification and mass spectrometry

Subunits:
RNR1
SAM2

Related known complex: ribonucleoside-diphosphate reductase complex